# References for The TMEM31 (TMEM31) Family (TC 9.B.356)

Safavi, A., A. Kefayat, A. Abiri, E. Mahdevar, A.H. Behnia, and F. Ghahremani. (2019). In silico analysis of transmembrane protein 31 (TMEM31) antigen to design novel multiepitope peptide and DNA cancer vaccines against melanoma. Mol Immunol 112: 93-102.